qseBC
Escherichia coli K-12 MG1655, RegulonDB 14.5

Location: 3169828-3171833, forward strand
Promoter sequences: the transcription start is the capital letter

Genes in order:
1. qseB (b3025): DNA-binding transcriptional activator QseB
2. qseC (b3026): sensor histidine kinase QseC

Transcription units:
- qseB, qseC, from promoter qseBp2, start -79 from qseB, sequence ctttaatgtctgtttccgagcatttaacaagatagtccttaacaacttcttaagggaaaaAaataaaatttagtgctgtac; activated by BasR-phosphorylated, PhosphorylatedQseB. Weak evidence, PMID 11929534, 16194231.
- qseB, qseC, from promoter qseBp1 (sigma70), start -27 from qseB, sequence agggaaaaaaataaaatttagtgctgtacagagcgcgttacaacacggtttactggcagcAaatacggttatcgcagggat. Weak evidence, PMID 11929534, 16194231.
